MNXR204438: reaction in the MetaNetX namespace

Reaction: L-citrulline (MNXM1582139) [side 1] = L-citrulline (MNXM1582139) [side 2]
Mass and charge balanced. Transport between compartments.
Compounds:
- L-citrulline (MNXM1582139; vmhM:citr_L), C6H13N3O3, charge 0, SMILES NC(=O)NCCC[C@H]([NH3+])C(=O)[O-]

The same reaction in each source database:
- VMH CITRtm: L-citrulline [mitochondrion] => L-citrulline [cytosol]
- VMH CITRtr: L-citrulline [extracellular] => L-citrulline [cytosol]
- VMH HMR_7759: L-citrulline [cytosol] => L-citrulline [Golgi]
- VMH r0817: L-citrulline [cytosol] => L-citrulline [extracellular]
